MNXR201699: reaction in the MetaNetX namespace

Reaction: oxalate (MNXM291) [side 1] + chloride (MNXM735978) [side 2] = oxalate (MNXM291) [side 2] + chloride (MNXM735978) [side 1]
Mass and charge balanced. Transport between compartments.
Compounds:
- oxalate (MNXM291; chebi:30623), C2O4, charge -2, SMILES O=C([O-])C(=O)[O-]
- chloride (MNXM735978; chebi:17996), Cl, charge -1, SMILES [Cl-]

The same reaction in each source database:
- Rhea 72263: oxalate(in) + chloride(out) = oxalate(out) + chloride(in)
